MST4: innate immunity interactions
Curated in InnateDB. Organism: Homo sapiens.

- Phosphorylation of MST4 by SRPK1 (phosphorylation reaction; SRPK1 as enzyme, MST4 as enzyme target). protein kinase assay, PMID 23602568